L-serine biosynthesis in Yersinia pestis bv. Antiqua (strain Angola)

Class: Amino-acid biosynthesis

Sub-pathway: L-serine from 3-phospho-D-glycerate
Step 2 of 3: Phosphoserine aminotransferase, gene serC (YpAngola_A1952), UniProt A9R7I1, EC 2.6.1.52
  O-phospho-L-serine + 2-oxoglutarate = 3-phosphooxypyruvate + L-glutamate [RHEA:14329]
  4-(phosphooxy)-L-threonine + 2-oxoglutarate = (R)-3-hydroxy-2-oxo-4-phosphooxybutanoate + L-glutamate [RHEA:16573]
  Cofactors: pyridoxal 5'-phosphate
  Location: Cytoplasm
  Function: Catalyzes the reversible conversion of 3-phosphohydroxypyruvate to phosphoserine and of 3-hydroxy-2-oxo-4-phosphonooxybutanoate to phosphohydroxythreonine.
  Evidence for the pathway: by sequence model
